Fhl5 (MGI:MGI:1913192)
Organism: Mus musculus
Type: Gene Ontology causal activity model

Annotated activities:
- Fhl5 acts causally upstream of or within positive regulation of transcription by RNA polymerase II [PMID 20488182]
- Fhl5 acts causally upstream of or within DNA-templated transcription [PMID 10086359]
- Fhl5 has protein binding; input Spag8 [PMID 20488182]
- Fhl5 has transcription coactivator activity [PMID 10086359]